Relations of Homo sapiens SPNS3 in Comparative Toxicogenomics Database, through Pathway Commons

SPNS3 is affected by 1-Hydroxypyrene [PMID 21854004]; 2,3,7,8-tetrachlorodibenzodioxine [PMID 27913140]; Arsenic Trioxide [PMID 27829220]; BKM120 [PMID 36139627]; all-trans-retinoic acid [PMID 33167477]; aristolochic acid A [PMID 33212167]; benzo[a]pyrene [PMID 27901495]; bisphenol A [PMID 31601247]; enniatin [PMID 36016515]; mono(2-ethylhexyl) phthalate [PMID 36695872]; perfluorooctanoic acid [PMID 36326898]; silicon dioxide [PMID 25895662]; sodium arsenite [PMID 28589171]; sotorasib [PMID 36139627]; trametinib [PMID 36139627].